Poly-A tail
Signalling relations curated in SPIKE. Organism: Homo sapiens.

Upstream: PABPN1 activates (+) Poly-A tail [Wang 2006, PMID 16378590]
Upstream: PAPOLA activates (+) Poly-A tail [Neilson 2010, PMID 20211174]